Metabolic pathway analysis and metabolite-protein interaction networks in broiler chickens challenged with CP and its different toxin combinations
Elevated levels of butyric acid in the jejunum of an animal model of broiler chickens: from early onset of Clostridium perfringens infection to clinical disease of necrotic enteritis. Hemlata Gautam, et al. J Anim Sci Biotechnol. 2024;15(NA). PMC11531110, F8

Metabolic pathway analysis and metabolite-protein interaction networks in broiler chickens challenged with CP and its different toxin combinations. A Bubble plots of 21 jejunal metabolites within key metabolic pathways, with a focus on the Arginine-Proline metabolism (KEGG pathway: gga00330) in broiler chickens. The size of each bubble corresponds to the significance of the pathway, while its horizontal axis placement reflects the impact score. Arrow mark shows the enrichment of butyric acid pathway. B The metabolite-protein interaction network under CP (different toxin gene combinations) exposure, using ellipses for metabolites and circles for proteins, illustrating the web of interactions between them. The radial layout highlights Arginine and Proline metabolite interactor proteins (GATM, ALDH18A1, NOS1 and NOS2) with their first neighbor metabolites (Gln, Pro and Arg)

Text mining of the figure suggests these Homo sapiens genes: IMPACT, NOS1, GART, ALDH1A1
